One subsystem of OptFlux repository model iAP358, a genome-scale metabolic model of an organism that the file does not name: 9 reactions.

1. ilvB
   2 pyruvate -> CO2 + 2-acetolactate  (cytoplasm)

2. ilvC
   H(+) + NADPH + 2-acetolactate <-> 2,3-dihydroxy-3-methylbutanoate + NADP(+)  (cytoplasm)

3. ilvD
   2,3-dihydroxy-3-methylbutanoate -> H2O + 3-methyl-2-oxobutanoate  (cytoplasm)

4. ilvC
   H(+) + NADPH + 2-aceto-2-hydroxybutanoate <-> 2,3-dihydroxy-3-methylpentanoate + NADP(+)  (cytoplasm)

5. ilvD
   2,3-dihydroxy-3-methylpentanoate -> 3-methyl-2-oxopentanoate + H2O  (cytoplasm)

6. ilvN
   2 pyruvate -> CO2 + 2-acetolactate  (cytoplasm)

7. ilvA
   L-threonine -> NH3 + 2-oxobutanoate  (cytoplasm)

8. ilvB
   pyruvate + 2-oxobutanoate -> CO2 + 2-aceto-2-hydroxybutanoate  (cytoplasm)

9. als
   2 pyruvate -> CO2 + 2-acetolactate  (cytoplasm)

Subsystem: Valine and isoleucine biosynthesis